# UDP-4-amino-4,6-dideoxy-N-acetyl-beta-L-altrosamine N-acetyltransferase
KEGG ortholog K15896
Symbol: pseH
EC: 2.3.1.202

Reactions catalysed:
* UDP-4-amino-4,6-dideoxy-N-acetyl-beta-L-altrosamine + Acetyl-CoA <=> UDP-2,4-bis(acetamido)-2,4,6-trideoxy-beta-L-altropyranose + CoA (R09842)

Pathways:
* O-Antigen nucleotide sugar biosynthesis (map00541)
* Metabolic pathways (map01100)
* Biosynthesis of nucleotide sugars (map01250)

Modules:
* CMP-Pse5Ac7Ac biosynthesis, UDP-GlcNAc => CMP-Pse5Ac7Ac (M01007)

Functional classification:
* Enzymes > 2. Transferases > 2.3  Acyltransferases > 2.3.1  Transferring groups other than aminoacyl groups > 2.3.1.202  UDP-4-amino-4,6-dideoxy-N-acetyl-beta-L-altrosamine N-acetyltransferase

Cross-references:
* COG: COG1670

References:
* Schoenhofen IC et al. Elucidation of the CMP-pseudaminic acid pathway in Helicobacter pylori: synthesis from UDP-N-acetylglucosamine by a single enzymatic reaction. Glycobiology 16:8C-14C (2006) doi:10.1093/glycob/cwl010
* McNally DJ et al. Functional characterization of the flagellar glycosylation locus in Campylobacter jejuni 81-176 using a focused metabolomics approach. J Biol Chem 281:18489-98 (2006) doi:10.1074/jbc.M603777200
